A lipid-related gene of Rattus norvegicus (LIPID MAPS Proteome Database).

Similarity: Belongs to the succinate/malate CoA ligase beta subunit family
KEGG pathways: Carbon metabolism; Citrate cycle, second carbon oxidation, 2-oxoglutarate => oxaloacetate; Citrate cycle (TCA cycle); Citrate cycle (TCA cycle, Krebs cycle); Metabolic pathways; Propanoate metabolism
Reactome pathways: Citric acid cycle (TCA cycle); Metabolism; Pyruvate metabolism and Citric Acid (TCA) cycle; The citric acid (TCA) cycle and respiratory electron transport
GO function: ATP binding (IEA); GDP binding (IDA); metal ion binding (IEA); protein heterodimerization activity (IDA); succinate-CoA ligase (GDP-forming) activity (IDA)
GO process: succinate metabolic process (IDA); succinyl-CoA metabolic process (IDA); tricarboxylic acid cycle (IDA)
GO component: mitochondrion (IDA); plasma membrane (IEA); protein complex (IDA); succinate-CoA ligase complex (GDP-forming) (IDA)
Domains: ATP-citrate lyase/succinyl-CoA ligase; ATP-grasp fold; ATP-grasp fold, subdomain 1; ATP-grasp fold, subdomain 2; ATP-grasp fold, succinyl-CoA synthetase-type; Succinyl-CoA synthetase, beta subunit; Succinyl-CoA synthetase, beta subunit, conserved site; Succinyl-CoA synthetase-like

Together, these records describe Suclg2, succinate-CoA ligase, GDP-forming, beta subunit (Rattus norvegicus).